# netrin-G2 ligand
KEGG ortholog K16351
Symbol: LRRC4, NGL2

Pathways:
* Axon guidance (map04360)
* Cell adhesion molecules (map04514)

Genes in model organisms:
* Homo sapiens (human): LRRC4
* Mus musculus (house mouse): Lrrc4
* Rattus norvegicus (rat): Lrrc4
* Danio rerio (zebrafish): lrrc4.1, lrrc4.2

References:
* Zhang Q et al. Expression and functional characterization of LRRC4, a novel brain-specific member of the LRR superfamily. FEBS Lett 579:3674-82 (2005) PMID:15967442
* Woo J et al. The NGL family of leucine-rich repeat-containing synaptic adhesion molecules. Mol Cell Neurosci 42:1-10 (2009) PMID:19467332
